Chondroitin sulfate catabolic process (Mouse)
GO-CAM causal activity model. Organism: Mus musculus.
Sourced from: gomodel:R-HSA-2024101

Steps, upstream to downstream:
1. hydrolase activity, hydrolyzing O-glycosyl compounds
   input: chondroitin sulfate (part of proteoglycan)
   occurs in: lysosome
   part of: chondroitin sulfate proteoglycan catabolic process
   provides input for step 3 (Galns N-acetylgalactosamine-6-sulfatase activity); step 2 (Arsb N-acetylgalactosamine-4-sulfatase activity)
2. N-acetylgalactosamine-4-sulfatase activity, enabled by Arsb [PMID 18285341]
   occurs in: lysosome [PMID 30075049]
   part of: chondroitin sulfate proteoglycan catabolic process [PMID 18285341]
   provides input for step 6 (Hyal1 chondroitin hydrolase activity); step 5 (Hyal3 chondroitin hydrolase activity); step 4 (Hyal4 chondroitin hydrolase activity)
3. N-acetylgalactosamine-6-sulfatase activity, enabled by Galns [PMID 14583446]
   occurs in: lysosome [PMID 17498992]
   part of: chondroitin sulfate proteoglycan catabolic process [PMID 18285341]
   provides input for step 6 (Hyal1 chondroitin hydrolase activity); step 5 (Hyal3 chondroitin hydrolase activity); step 4 (Hyal4 chondroitin hydrolase activity)
4. chondroitin hydrolase activity, enabled by Hyal4 [PMID 19889881]
   occurs in: lysosome [PMID 19889881]
   part of: chondroitin sulfate proteoglycan catabolic process [PMID 19889881]
   provides input for step 7 (Gusb beta-glucuronidase activity)
5. chondroitin hydrolase activity, enabled by Hyal3
   occurs in: lysosome
   part of: chondroitin sulfate proteoglycan catabolic process
   provides input for step 7 (Gusb beta-glucuronidase activity)
6. chondroitin hydrolase activity, enabled by Hyal1 [PMID 22451654]
   occurs in: lysosome [PMID 24667601]
   part of: chondroitin sulfate proteoglycan catabolic process [PMID 22451654]
   provides input for step 7 (Gusb beta-glucuronidase activity)
7. beta-glucuronidase activity, enabled by Gusb [PMID 9774663]
   occurs in: lysosome [PMID 9774663]
   part of: chondroitin sulfate proteoglycan catabolic process [PMID 23897660]
   provides input for step 8 (Hexb hexosaminidase activity)
8. hexosaminidase activity, enabled by Hexb [PMID 22451654]
   occurs in: lysosome [PMID 9774663]
   part of: chondroitin sulfate proteoglycan catabolic process [PMID 22451654]
9. transport
   ends in: lysosome
   primary input: chondroitin sulfate (part of proteoglycan)
   starts from: extracellular region
   is causally upstream of, positive effect (+) chondroitin sulfate proteoglycan catabolic process

Gene products: Arsb, Galns, Gusb, Hexb, Hyal1, Hyal3, Hyal4